SLIT3-AS1 (Homo sapiens): relations recorded in Comparative Toxicogenomics Database

SLIT3-AS1 is affected by gold molecular entity [PMID 34973136].